Reactions and enzymes of one metabolic pathway
- UDP-N-acetylmuramoyl-tripeptide-D-alanyl-D-alanine ligase (EC 6.3.2.10) [Escherichia coli K-12 murF; Bacillus subtilis subsp. subtilis str. 168 murF]; D-Alanine-D-alanine ligase (EC 6.3.2.4) [Escherichia coli K-12 ddlA, ddlB; Bacillus subtilis subsp. subtilis str. 168 ddl]: ATP + UDP-N-acetylmuramoyl-L-alanyl-gamma-D-glutamyl-L-lysine + D-alanyl-D-alanine = ADP + phosphate + UDP-N-acetylmuramoyl-L-alanyl-gamma-D-glutamyl-L-lysyl-D-alanyl-D-alanine
   note: natural substrates
   ids: KEGG R04573; MetaCyc 6.3.2.10-RXN; SABIO-RK 4244; BRENDA BR102
- UDP-N-acetylmuramoyl-L-alanyl-D-glutamate-2,6-diaminopimelate ligase (EC 6.3.2.13) [Escherichia coli K-12 murE; Bacillus subtilis subsp. subtilis str. 168 murE]: ATP + UDP-N-acetyl-alpha-D-muramoyl-L-alanyl-D-glutamate + meso-2,6-diaminoheptanedioate = ADP + phosphate + UDP-N-acetyl-alpha-D-muramoyl-L-alanyl-gamma-D-glutamyl-meso-2,6-diaminoheptanedioate
   note: natural substrates
   ids: KEGG R02788; MetaCyc UDP-NACMURALGLDAPLIG-RXN; SABIO-RK 2662; BRENDA BR105,BS369028
- D-alanine-(R)-lactate ligase (EC 6.1.2.1); D-alanine-D-serine ligase (EC 6.3.2.35); D-Alanine-D-alanine ligase (EC 6.3.2.4) [Escherichia coli K-12 ddlA, ddlB; Bacillus subtilis subsp. subtilis str. 168 ddl]: ATP + 2 D-alanine = ADP + phosphate + D-alanyl-D-alanine
   note: natural substrates
   ids: KEGG R01150; MetaCyc DALADALALIG-RXN; SABIO-RK 1391; BRENDA BR120
- UDP-N-acetylmuramoyl-L-alanyl-D-glutamate-L-lysine ligase (EC 6.3.2.7): ATP + UDP-N-acetyl-alpha-D-muramoyl-L-alanyl-D-glutamate + L-lysine = ADP + phosphate + UDP-N-acetyl-alpha-D-muramoyl-L-alanyl-gamma-D-glutamyl-L-lysine
   note: natural substrates
   ids: KEGG R02786; MetaCyc 6.3.2.7-RXN; SABIO-RK 2661; BRENDA BR123,BS427396
- UDP-N-acetylmuramate-L-alanine ligase (EC 6.3.2.8) [Escherichia coli K-12 murC; Bacillus subtilis subsp. subtilis str. 168 murC]; murein peptide ligase (EC 6.3.2.B2): ATP + UDP-N-acetyl-alpha-D-muramate + L-alanine = ADP + phosphate + UDP-N-acetyl-alpha-D-muramoyl-L-alanine
   note: natural substrates
   ids: KEGG R03193; MetaCyc UDP-NACMUR-ALA-LIG-RXN; SABIO-RK 3022; BRENDA BR124
- UDP-N-acetylmuramate dehydrogenase (EC 1.3.1.98) [Escherichia coli K-12 murB; Bacillus subtilis subsp. subtilis str. 168 murB]: UDP-N-acetyl-alpha-D-muramate + NADP+ = UDP-N-acetyl-3-O-(1-carboxyvinyl)-alpha-D-glucosamine + NADPH + H+
   note: NAD+ (see R03191); natural substrates
   ids: KEGG R03192; MetaCyc UDPNACETYLMURAMATEDEHYDROG-RXN; SABIO-RK 3021; BRENDA BR29223
- undecaprenyldiphospho-muramoylpentapeptide beta-N-acetylglucosaminyltransferase (EC 2.4.1.227) [Escherichia coli K-12 murG; Bacillus subtilis subsp. subtilis str. 168 murG]: UDP-N-acetyl-alpha-D-glucosamine + Mur2Ac(oyl-L-Ala-gamma-D-Glu-L-Lys-D-Ala-D-Ala)-diphosphoundecaprenol = UDP + beta-D-GlcNAc-(1->4)-Mur2Ac(oyl-L-Ala-gamma-D-Glu-L-Lys-D-Ala-D-Ala)-diphosphoundecaprenol
   note: natural substrates
   ids: KEGG R05662,R06173; MetaCyc RXN-22615,RXN-8976; BRENDA BR44201,BS378301
- UDP-N-acetylglucosamine 1-carboxyvinyltransferase (EC 2.5.1.7) [Escherichia coli K-12 murA; Bacillus subtilis subsp. subtilis str. 168 murAA, murAB]: phosphoenolpyruvate + UDP-N-acetyl-alpha-D-glucosamine = phosphate + UDP-N-acetyl-3-O-(1-carboxyvinyl)-alpha-D-glucosamine
   note: natural substrates
   ids: KEGG R00660; MetaCyc UDPNACETYLGLUCOSAMENOLPYRTRANS-RXN; SABIO-RK 1042; BRENDA BR47474
- ditrans,polycis-undecaprenyl-diphosphate synthase [(2E,6E)-farnesyl-diphosphate specific] (EC 2.5.1.31) [Escherichia coli K-12 ispU];  (EC 2.5.1.M1): (2E,6E)-farnesyl diphosphate + 8 isopentenyl diphosphate = 8 diphosphate + ditrans,octacis-undecaprenyl diphosphate
   note: 8-step reaction   see R05555+R08748+R08749+R08750+R08751+R08752+R08753+R07269; natural substrates
   ids: KEGG R06447; MetaCyc RXN-8999,RXN-9138; SABIO-RK 12133; BRENDA BR47468
- phospho-N-acetylmuramoyl-pentapeptide-transferase (EC 2.7.8.13) [Escherichia coli K-12 mraY; Bacillus subtilis subsp. subtilis str. 168 mraY]: UDP-Mur2Ac(oyl-L-Ala-gamma-D-Glu-L-Lys-D-Ala-D-Ala) + undecaprenyl phosphate = UMP + Mur2Ac(oyl-L-Ala-gamma-D-Glu-L-Lys-D-Ala-D-Ala)-diphosphoundecaprenol
   note: natural substrates
   ids: KEGG R05629; MetaCyc RXN-8975; SABIO-RK 5227; BRENDA BR48088,BS402198
- phospho-N-acetylmuramoyl-pentapeptide-transferase (EC 2.7.8.13) [Escherichia coli K-12 mraY; Bacillus subtilis subsp. subtilis str. 168 mraY]: UDP-N-acetylmuramoyl-pentapeptide + undecaprenyl phosphate = UMP + N-acetylmuramoyl-pentapeptide-diphosphoundecaprenol
   note: natural substrates
   ids: KEGG R05630; MetaCyc PHOSNACMURPENTATRANS-RXN; BRENDA BS402203
- D-stereospecific aminopeptidase (EC 3.4.11.19); non-stereospecific dipeptidase (EC 3.4.13.17); membrane dipeptidase (EC 3.4.13.19) [Homo sapiens DPEP1, DPEP2; Mus musculus Dpep1, Dpep2]; D-Ala-D-Ala dipeptidase (EC 3.4.13.22) [Escherichia coli K-12 ddpX]; serine-type D-Ala-D-Ala carboxypeptidase (EC 3.4.16.4) [Escherichia coli K-12 dacA, dacB, dacC, dacD, ftsI, mrdA, mrcA, mrcB, yfeW; Bacillus subtilis subsp. subtilis str. 168 dacA, dacB, dacC, dacF, pbpA, pbpB, ponA, pbpC, pbpD, pbpF, pbpG, pbpH]: D-Ala-D-Ala + H2O = 2 D-Ala
   note: natural substrates
   ids: KEGG R07651; MetaCyc 3.4.13.22-RXN; SABIO-RK 7268; BRENDA BR48417
- lipid II:glycine glycyltransferase (EC 2.3.2.16): N-acetylmuramoyl-L-alanyl-D-isoglutaminyl-L-lysyl-D-alanyl-D-alanine-diphospho-ditrans,octacis-undecaprenyl-N-acetyl-D-glucosamine + glycyl-tRNAGly = N-acetylmuramoyl-L-alanyl-D-isoglutaminyl-L-lysyl-(N6-glycyl)-D-alanyl-D-alanine-diphospho-ditrans,octacis-undecaprenyl-N-acetyl-D-glucosamine + tRNAGly
   note: natural substrates, nucleotide
   ids: BRENDA BR49239
- lipid II isoglutaminyl synthase (glutamine-hydrolysing) (EC 6.3.5.13): ATP + beta-D-GlcNAc-(1->4)-Mur2Ac(oyl-L-Ala-gamma-D-Glu-L-Lys-D-Ala-D-Ala)-diphospho-ditrans,octacis-undecaprenol + L-glutamine + H2O = ADP + phosphate + beta-D-GlcNAc-(1->4)-MurNAc-L-Ala-D-isoglutaminyl-L-Lys-D-Ala-D-Ala-diphospho-ditrans,octacis-undecaprenol + L-glutamate
   note: natural substrates
   ids: BRENDA BR52712
- UDP-N-acetylmuramoyl-L-alanine-D-glutamate ligase (EC 6.3.2.9) [Escherichia coli K-12 murD; Bacillus subtilis subsp. subtilis str. 168 murD]: ATP + UDP-N-acetyl-alpha-D-muramoyl-L-alanine + D-glutamate = ADP + phosphate + UDP-N-acetyl-alpha-D-muramoyl-L-alanyl-D-glutamate
   note: natural substrates
   ids: KEGG R02783; MetaCyc UDP-NACMURALA-GLU-LIG-RXN; SABIO-RK 2659; BRENDA BR125,BS416658
- undecaprenyl-diphosphate phosphatase (EC 3.6.1.27) [Escherichia coli K-12 pgpB, uppP, ybjG; Bacillus subtilis subsp. subtilis str. 168 bcrC, uppP]; phosphatidylglycerophosphatase (EC 3.1.3.27) [Homo sapiens PTPMT1; Mus musculus Ptpmt1; Saccharomyces cerevisiae S288C GEP4; Escherichia coli K-12 pgpA, pgpB, pgpC; Arabidopsis thaliana PGPP1, PTPMT1, PTPMT2; Bacillus subtilis subsp. subtilis str. 168 pgpB, pgpP]: ditrans,octacis-undecaprenyl diphosphate + H2O = ditrans,octacis-undecaprenyl phosphate + phosphate
   note: natural substrates
   ids: KEGG R05627; MetaCyc UNDECAPRENYL-DIPHOSPHATASE-RXN; SABIO-RK 5225; BRENDA BR22817
- amino-acid racemase (EC 5.1.1.10) [Escherichia coli K-12 ygeA; Bacillus subtilis subsp. subtilis str. 168 racX]; glutamate racemase (EC 5.1.1.3) [Homo sapiens SDSL; Mus musculus Sdsl; Escherichia coli K-12 murI; Bacillus subtilis subsp. subtilis str. 168 racE, yrpC]; arginine racemase (EC 5.1.1.9): L-glutamate = D-glutamate
   note: natural substrates
   ids: KEGG R00260; MetaCyc GLUTRACE-RXN; SABIO-RK 765; BRENDA BR171
Gene names in square brackets are Swiss-Prot proteins with that EC number.

Pathway: peptidoglycan biosynthesis (BRENDA pathway; reactions matched in BKMS-react)